1-(3-(4-(3-chlorophenyl)-1-piperazinyl)propyl)-3,4-dihydro-5-methoxy-2(1H)-quinolinone
Rattus norvegicus, Comparative Toxicogenomics Database, MeSH C404207

Interactions in context:
- 1-(3-(4-(3-chlorophenyl)-1-piperazinyl)propyl)-3,4-dihydro-5-methoxy-2(1H)-quinolinone binds to and results in increased activity of SIGMAR1 protein (PMID 11907181)
- [1-(3-(4-(3-chlorophenyl)-1-piperazinyl)propyl)-3,4-dihydro-5-methoxy-2(1H)-quinolinone binds to and results in increased activity of SIGMAR1 protein] which results in increased secretion of Acetylcholine (PMID 11907181)
- [N,N-dipropyl-2-(4-methoxy-3-(2-phenylethoxy)phenyl)ethylamine monohydrochloride binds to and results in decreased activity of SIGMAR1 protein] inhibits the reaction [1-(3-(4-(3-chlorophenyl)-1-piperazinyl)propyl)-3,4-dihydro-5-methoxy-2(1H)-quinolinone results in increased secretion of Acetylcholine] (PMID 11907181)
